Caption: Biosynthetic pathway of β-carotene-derived xanthophylls in higher plants.
Paper: Expression of Xanthophyll Biosynthetic Genes during Light-Dependent  Chloroplast  Differentiation. Sonja Woitsch, et al. Plant Physiol. 2003 Jul;132(3):1508-1517. PMC167089, F1
Pathway figure: Biosynthetic pathway of Beta-carotene-derived xanthophylls in higher  plants
